A compound

Properties
  Formula: C12H22O4
  Exact mass: 230.1518
  Mol weight: 230.30

Classification
  Lipids > FA  Fatty acyls > FA01 Fatty Acids and Conjugates > FA0117 Dicarboxylic acids

The compound described above: Dodecanedioic acid
KEGG compound C02678

Cross-references
  CAS: 693-23-2
  PubChem: 5648
  LIPIDMAPS: LMFA01170009
  NIKKAJI: J43.533C
